MNXR178826: TRANS-RXNAVI-26524.ce.brachyexp.4-AMINO-4-DEOXY-L-ARABINOSE_4-AMINO-4-DEOXY-L-ARABINOSE

Reaction: PMF (MNXM01) [side 1] + 4-amino-4-deoxy-beta-L-arabinopyranose (MNXM735040) [side 1] = PMF (MNXM01) [side 2] + 4-amino-4-deoxy-beta-L-arabinopyranose (MNXM735040) [side 2]
Mass and charge balanced. Transport between compartments.

The same reaction in each source database:
- ModelSEED rxn29536 (TRANS-RXNAVI-26524.ce.brachyexp.4-AMINO-4-DEOXY-L-ARABINOSE_4-AMINO-4-DEOXY-L-ARABINOSE): H+ [outside] + 4-amino-4-deoxy-L-arabinose [outside] = H+ [inside] + 4-amino-4-deoxy-L-arabinose [inside]
